Blood Glucose (part 8 of 11)
Rattus norvegicus, Comparative Toxicogenomics Database, MeSH D001786

- Quercetin inhibits the reaction [Blood Glucose results in increased expression of TGFB1 protein] (PMID 33021114)
- Quercetin promotes the reaction [crocin inhibits the reaction [Blood Glucose results in increased expression of TGFB1 protein]] (PMID 33021114)
- [Oxygen deficiency co-treated with Blood Glucose deficiency co-treated with Particulate Matter] results in increased expression of TGFB2 mRNA (PMID 33729688)
- [Oxygen deficiency co-treated with Blood Glucose deficiency co-treated with Particulate Matter] results in increased expression of TGIF1 mRNA (PMID 33729688)
- [Oxygen deficiency co-treated with Blood Glucose deficiency co-treated with Particulate Matter] results in increased expression of THBS1 mRNA (PMID 33729688)
- [Oxygen deficiency co-treated with Blood Glucose deficiency co-treated with Particulate Matter] results in increased expression of TIAM1 mRNA (PMID 33729688)
- bisphenol A diglycidyl ether inhibits the reaction [Ursolic Acid inhibits the reaction [[Oxygen deficiency co-treated with Blood Glucose deficiency] results in decreased expression of TIMP1 protein]] (PMID 27274199)
- Mifepristone inhibits the reaction [[Oxygen deficiency co-treated with Blood Glucose deficiency] results in decreased expression of TIMP1 protein] (PMID 30229846)
- [Oxygen deficiency co-treated with Blood Glucose deficiency co-treated with Particulate Matter] results in increased expression of TIMP1 mRNA (PMID 33729688)
- [Oxygen deficiency co-treated with Blood Glucose deficiency] results in decreased expression of TIMP1 protein (PMID 27274199, 30229846)
- Ursolic Acid inhibits the reaction [[Oxygen deficiency co-treated with Blood Glucose deficiency] results in decreased expression of TIMP1 protein] (PMID 27274199)
- [Oxygen deficiency co-treated with Blood Glucose deficiency co-treated with Particulate Matter] results in increased expression of TLR13 mRNA (PMID 33729688)
- [Oxygen deficiency co-treated with Blood Glucose deficiency co-treated with Particulate Matter] results in increased expression of TLR2 mRNA (PMID 33729688)
- [Oxygen deficiency co-treated with Blood Glucose deficiency co-treated with Particulate Matter] results in decreased expression of TLR3 mRNA (PMID 33729688)
- [[Oxygen deficiency co-treated with Blood Glucose deficiency] co-treated with [Oxygen co-treated with Blood Glucose]] results in increased expression of TLR4 protein (PMID 27064547)
- Resveratrol inhibits the reaction [[[Oxygen deficiency co-treated with Blood Glucose deficiency] co-treated with [Oxygen co-treated with Blood Glucose]] results in increased expression of TLR4 protein] (PMID 27064547)
- [Oxygen deficiency co-treated with Blood Glucose deficiency co-treated with Particulate Matter] results in increased expression of TMEM151A mRNA (PMID 33729688)
- [Oxygen deficiency co-treated with Blood Glucose deficiency co-treated with Particulate Matter] results in increased expression of TMEM154 mRNA (PMID 33729688)
- [Oxygen deficiency co-treated with Blood Glucose deficiency co-treated with Particulate Matter] results in increased expression of TMEM156 mRNA (PMID 33729688)
- [Oxygen deficiency co-treated with Blood Glucose deficiency co-treated with Particulate Matter] results in decreased expression of TMEM196 mRNA (PMID 33729688)
- [dan-shen root extract co-treated with Andrographis paniculata extract] inhibits the reaction [[Oxygen deficiency co-treated with Blood Glucose deficiency co-treated with Particulate Matter] results in decreased expression of TMPRSS2 mRNA] (PMID 33729688)
- [Oxygen deficiency co-treated with Blood Glucose deficiency co-treated with Particulate Matter] results in decreased expression of TMPRSS2 mRNA (PMID 33729688)
- [Blood Glucose deficiency co-treated with Oxygen deficiency] results in increased expression of TNF mRNA (PMID 29560022)
- [Blood Glucose deficiency co-treated with Oxygen deficiency] results in increased expression of TNF protein (PMID 25322861)
- cardamonin inhibits the reaction [[Oxygen deficiency co-treated with Blood Glucose deficiency] results in increased expression of TNF protein] (PMID 28966130)
- Ethanol promotes the reaction [[[Oxygen deficiency co-treated with Blood Glucose deficiency] co-treated with [Oxygen co-treated with Blood Glucose]] results in increased expression of TNF mRNA] (PMID 26747958)
- Ethanol promotes the reaction [[[Oxygen deficiency co-treated with Blood Glucose deficiency] co-treated with [Oxygen co-treated with Blood Glucose]] results in increased expression of TNF protein] (PMID 26747958)
- Hemin inhibits the reaction [[[[Oxygen deficiency co-treated with Blood Glucose deficiency] co-treated with [Oxygen co-treated with Blood Glucose]] co-treated with Ethanol] results in increased expression of TNF mRNA] (PMID 26747958)
- Hemin inhibits the reaction [[[[Oxygen deficiency co-treated with Blood Glucose deficiency] co-treated with [Oxygen co-treated with Blood Glucose]] co-treated with Ethanol] results in increased expression of TNF protein] (PMID 26747958)
- Hemin inhibits the reaction [[[Oxygen deficiency co-treated with Blood Glucose deficiency] co-treated with [Oxygen co-treated with Blood Glucose]] results in increased expression of TNF mRNA] (PMID 26747958)
- Hemin inhibits the reaction [[[Oxygen deficiency co-treated with Blood Glucose deficiency] co-treated with [Oxygen co-treated with Blood Glucose]] results in increased expression of TNF protein] (PMID 26747958)
- HU 308 inhibits the reaction [[Blood Glucose deficiency co-treated with Oxygen deficiency] results in increased expression of TNF mRNA] (PMID 29560022)
- iodopravadoline inhibits the reaction [peoniflorin inhibits the reaction [[Blood Glucose deficiency co-treated with Oxygen deficiency] results in increased expression of TNF mRNA]] (PMID 29560022)
- iodopravadoline promotes the reaction [[Blood Glucose deficiency co-treated with Oxygen deficiency] results in increased expression of TNF mRNA] (PMID 29560022)
- Mifepristone inhibits the reaction [[Oxygen deficiency co-treated with Blood Glucose deficiency] results in increased expression of TNF protein] (PMID 30229846)
- N-(oxo-5,6-dihydrophenanthridin-2-yl)-N,N-dimethylacetamide hydrochloride inhibits the reaction [[Oxygen deficiency co-treated with Blood Glucose deficiency] results in increased expression of TNF mRNA] (PMID 25221900)
- N-(oxo-5,6-dihydrophenanthridin-2-yl)-N,N-dimethylacetamide hydrochloride inhibits the reaction [[Oxygen deficiency co-treated with Blood Glucose deficiency] results in increased secretion of TNF protein] (PMID 25221900)
- [[[[Oxygen deficiency co-treated with Blood Glucose deficiency] co-treated with [Oxygen co-treated with Blood Glucose]] co-treated with Ethanol] co-treated with zinc protoporphyrin] results in increased expression of TNF mRNA (PMID 26747958)
- [[[[Oxygen deficiency co-treated with Blood Glucose deficiency] co-treated with [Oxygen co-treated with Blood Glucose]] co-treated with Ethanol] co-treated with zinc protoporphyrin] results in increased expression of TNF protein (PMID 26747958)
- [[[Oxygen deficiency co-treated with Blood Glucose deficiency] co-treated with [Oxygen co-treated with Blood Glucose]] co-treated with Ethanol] results in increased expression of TNF mRNA (PMID 26747958)
- [[[Oxygen deficiency co-treated with Blood Glucose deficiency] co-treated with [Oxygen co-treated with Blood Glucose]] co-treated with Ethanol] results in increased expression of TNF protein (PMID 26747958)
- [[Oxygen deficiency co-treated with Blood Glucose deficiency] co-treated with [Oxygen co-treated with Blood Glucose]] results in increased expression of TNF mRNA (PMID 26747958)
- [[Oxygen deficiency co-treated with Blood Glucose deficiency] co-treated with [Oxygen co-treated with Blood Glucose]] results in increased expression of TNF protein (PMID 26747958, 34217758, 34351043)
- [[Oxygen deficiency co-treated with Blood Glucose deficiency] co-treated with [Oxygen co-treated with Blood Glucose]] results in increased secretion of TNF protein (PMID 27064547)
- [Oxygen deficiency co-treated with Blood Glucose deficiency] results in increased expression of TNF mRNA (PMID 24898700, 25214260, 25221900)
- [Oxygen deficiency co-treated with Blood Glucose deficiency] results in increased expression of TNF protein (PMID 24898700, 28966130, 30229846)
- [Oxygen deficiency co-treated with Blood Glucose deficiency] results in increased secretion of TNF protein (PMID 25221900)
- peoniflorin inhibits the reaction [[Blood Glucose deficiency co-treated with Oxygen deficiency] results in increased expression of TNF mRNA] (PMID 29560022)
- Resveratrol inhibits the reaction [[[Oxygen deficiency co-treated with Blood Glucose deficiency] co-treated with [Oxygen co-treated with Blood Glucose]] results in increased secretion of TNF protein] (PMID 27064547)
- RSVA314 inhibits the reaction [[Oxygen deficiency co-treated with Blood Glucose deficiency] results in increased expression of TNF mRNA] (PMID 25214260)
- RSVA405 inhibits the reaction [[Oxygen deficiency co-treated with Blood Glucose deficiency] results in increased expression of TNF mRNA] (PMID 25214260)
- Streptozocin promotes the reaction [[Oxygen deficiency co-treated with Blood Glucose deficiency] results in increased expression of TNF mRNA] (PMID 30611788)
- Streptozocin promotes the reaction [[Oxygen deficiency co-treated with Blood Glucose deficiency] results in increased expression of TNF protein] (PMID 30611788)
- TNF protein promotes the reaction [[Oxygen deficiency co-treated with Blood Glucose deficiency] results in decreased chemical synthesis of Adenosine Triphosphate] (PMID 24898700)
- TNF protein promotes the reaction [[Oxygen deficiency co-treated with Blood Glucose deficiency] results in increased chemical synthesis of Reactive Oxygen Species] (PMID 24898700)
- zinc protoporphyrin promotes the reaction [[[Oxygen deficiency co-treated with Blood Glucose deficiency] co-treated with [Oxygen co-treated with Blood Glucose]] results in increased expression of TNF mRNA] (PMID 26747958)
- zinc protoporphyrin promotes the reaction [[[Oxygen deficiency co-treated with Blood Glucose deficiency] co-treated with [Oxygen co-treated with Blood Glucose]] results in increased expression of TNF protein] (PMID 26747958)
- [Oxygen deficiency co-treated with Blood Glucose deficiency co-treated with Particulate Matter] results in increased expression of TNFRSF12A mRNA (PMID 33729688)
- [Oxygen deficiency co-treated with Blood Glucose deficiency co-treated with Particulate Matter] results in decreased expression of TNFSF10 mRNA (PMID 33729688)
- [dan-shen root extract co-treated with Andrographis paniculata extract] inhibits the reaction [[Oxygen deficiency co-treated with Blood Glucose deficiency co-treated with Particulate Matter] results in decreased expression of TOP2A mRNA] (PMID 33729688)
- [Oxygen deficiency co-treated with Blood Glucose deficiency co-treated with Particulate Matter] results in decreased expression of TOP2A mRNA (PMID 33729688)
- [dan-shen root extract co-treated with Andrographis paniculata extract] inhibits the reaction [[Oxygen deficiency co-treated with Blood Glucose deficiency co-treated with Particulate Matter] results in decreased expression of TPX2 mRNA] (PMID 33729688)
- [Oxygen deficiency co-treated with Blood Glucose deficiency co-treated with Particulate Matter] results in decreased expression of TPX2 mRNA (PMID 33729688)
- [Oxygen deficiency co-treated with Blood Glucose deficiency co-treated with Particulate Matter] results in increased expression of TREM1 mRNA (PMID 33729688)
- [Oxygen deficiency co-treated with Blood Glucose deficiency co-treated with Particulate Matter] results in increased expression of TREM3 mRNA (PMID 33729688)
- [Oxygen deficiency co-treated with Blood Glucose deficiency co-treated with Particulate Matter] results in increased expression of TRIB3 mRNA (PMID 33729688)
- [dan-shen root extract co-treated with Andrographis paniculata extract] inhibits the reaction [[Oxygen deficiency co-treated with Blood Glucose deficiency co-treated with Particulate Matter] results in decreased expression of TRIM21 mRNA] (PMID 33729688)
- [Oxygen deficiency co-treated with Blood Glucose deficiency co-treated with Particulate Matter] results in decreased expression of TRIM21 mRNA (PMID 33729688)
- [Oxygen deficiency co-treated with Blood Glucose deficiency co-treated with Particulate Matter] results in decreased expression of TRIM34 mRNA (PMID 33729688)
- [Oxygen deficiency co-treated with Blood Glucose deficiency co-treated with Particulate Matter] results in decreased expression of TRIM7 mRNA (PMID 33729688)
- [dan-shen root extract co-treated with Andrographis paniculata extract] inhibits the reaction [[Oxygen deficiency co-treated with Blood Glucose deficiency co-treated with Particulate Matter] results in decreased expression of TROAP mRNA] (PMID 33729688)
- [Oxygen deficiency co-treated with Blood Glucose deficiency co-treated with Particulate Matter] results in decreased expression of TROAP mRNA (PMID 33729688)
- [Oxygen deficiency co-treated with Blood Glucose deficiency co-treated with Particulate Matter] results in increased expression of TTC9 mRNA (PMID 33729688)
- [Oxygen deficiency co-treated with Blood Glucose deficiency co-treated with Particulate Matter] results in increased expression of TTLL7 mRNA (PMID 33729688)
- [Oxygen deficiency co-treated with Blood Glucose deficiency co-treated with Particulate Matter] results in increased expression of TUBB6 mRNA (PMID 33729688)
- [Oxygen deficiency co-treated with Blood Glucose deficiency co-treated with Particulate Matter] results in decreased expression of TXLNB mRNA (PMID 33729688)
- [Oxygen deficiency co-treated with Blood Glucose deficiency co-treated with Particulate Matter] results in decreased expression of TXNDC16 mRNA (PMID 33729688)
- [Oxygen deficiency co-treated with Blood Glucose deficiency co-treated with Particulate Matter] results in increased expression of TYROBP mRNA (PMID 33729688)
- [dan-shen root extract co-treated with Andrographis paniculata extract] inhibits the reaction [[Oxygen deficiency co-treated with Blood Glucose deficiency co-treated with Particulate Matter] results in decreased expression of UBA7 mRNA] (PMID 33729688)
- [Oxygen deficiency co-treated with Blood Glucose deficiency co-treated with Particulate Matter] results in decreased expression of UBA7 mRNA (PMID 33729688)
- [Oxygen deficiency co-treated with Blood Glucose deficiency co-treated with Particulate Matter] results in increased expression of UBASH3B mRNA (PMID 33729688)
- [dan-shen root extract co-treated with Andrographis paniculata extract] inhibits the reaction [[Oxygen deficiency co-treated with Blood Glucose deficiency co-treated with Particulate Matter] results in decreased expression of UBD mRNA] (PMID 33729688)
- [Oxygen deficiency co-treated with Blood Glucose deficiency co-treated with Particulate Matter] results in decreased expression of UBD mRNA (PMID 33729688)
- [Oxygen deficiency co-treated with Blood Glucose deficiency co-treated with Particulate Matter] results in decreased expression of UBE2D2 mRNA (PMID 33729688)
- [Oxygen deficiency co-treated with Blood Glucose deficiency co-treated with Particulate Matter] results in decreased expression of UBE2F mRNA (PMID 33729688)
- [Oxygen deficiency co-treated with Blood Glucose deficiency] results in increased expression of UBE2I protein (PMID 34174262)
- Prasugrel Hydrochloride inhibits the reaction [[Oxygen deficiency co-treated with Blood Glucose deficiency] results in increased expression of UBE2I protein] (PMID 34174262)
- [dan-shen root extract co-treated with Andrographis paniculata extract] inhibits the reaction [[Oxygen deficiency co-treated with Blood Glucose deficiency co-treated with Particulate Matter] results in decreased expression of UBE2L6 mRNA] (PMID 33729688)
- [Oxygen deficiency co-treated with Blood Glucose deficiency co-treated with Particulate Matter] results in decreased expression of UBE2L6 mRNA (PMID 33729688)
- [Oxygen deficiency co-treated with Blood Glucose deficiency co-treated with Particulate Matter] results in increased expression of UCK2 mRNA (PMID 33729688)
- [Blood Glucose deficiency co-treated with Oxygen deficiency] results in increased expression of UCP2 mRNA (PMID 27693381)
- [Oxygen deficiency co-treated with Blood Glucose deficiency co-treated with Particulate Matter] results in increased expression of UGDH mRNA (PMID 33729688)
- [Oxygen deficiency co-treated with Blood Glucose deficiency co-treated with Particulate Matter] results in decreased expression of URGCP mRNA (PMID 33729688)
- [dan-shen root extract co-treated with Andrographis paniculata extract] inhibits the reaction [[Oxygen deficiency co-treated with Blood Glucose deficiency co-treated with Particulate Matter] results in decreased expression of USP18 mRNA] (PMID 33729688)
- [Oxygen deficiency co-treated with Blood Glucose deficiency co-treated with Particulate Matter] results in decreased expression of USP18 mRNA (PMID 33729688)
- [Oxygen deficiency co-treated with Blood Glucose deficiency co-treated with Particulate Matter] results in increased expression of VCAN mRNA (PMID 33729688)
- [Oxygen deficiency co-treated with Blood Glucose deficiency co-treated with Particulate Matter] results in decreased expression of VIPR2 mRNA (PMID 33729688)
- [Oxygen deficiency co-treated with Blood Glucose deficiency co-treated with Particulate Matter] results in increased expression of VSIR mRNA (PMID 33729688)
- [Oxygen deficiency co-treated with Blood Glucose deficiency co-treated with Particulate Matter] results in increased expression of WSB1 mRNA (PMID 33729688)
- [dan-shen root extract co-treated with Andrographis paniculata extract] inhibits the reaction [[Oxygen deficiency co-treated with Blood Glucose deficiency co-treated with Particulate Matter] results in decreased expression of XAF1 mRNA] (PMID 33729688)
- [Oxygen deficiency co-treated with Blood Glucose deficiency co-treated with Particulate Matter] results in decreased expression of XAF1 mRNA (PMID 33729688)
- [Oxygen deficiency co-treated with Blood Glucose deficiency co-treated with Particulate Matter] results in increased expression of XIRP1 mRNA (PMID 33729688)
- [Oxygen deficiency co-treated with Blood Glucose deficiency co-treated with Particulate Matter] results in increased expression of XIRP2 mRNA (PMID 33729688)
- [dan-shen root extract co-treated with Andrographis paniculata extract] inhibits the reaction [[Oxygen deficiency co-treated with Blood Glucose deficiency co-treated with Particulate Matter] results in decreased expression of ZBP1 mRNA] (PMID 33729688)
- [Oxygen deficiency co-treated with Blood Glucose deficiency co-treated with Particulate Matter] results in decreased expression of ZBP1 mRNA (PMID 33729688)
- [Oxygen deficiency co-treated with Blood Glucose deficiency co-treated with Particulate Matter] results in increased expression of ZCWPW1L1 mRNA (PMID 33729688)
- [Oxygen deficiency co-treated with Blood Glucose deficiency co-treated with Particulate Matter] results in increased expression of ZFAND2A mRNA (PMID 33729688)
- [Oxygen deficiency co-treated with Blood Glucose deficiency co-treated with Particulate Matter] results in increased expression of ZFP317 mRNA (PMID 33729688)
- [Oxygen deficiency co-treated with Blood Glucose deficiency co-treated with Particulate Matter] results in increased expression of ZFP709L1 mRNA (PMID 33729688)
- [Oxygen deficiency co-treated with Blood Glucose deficiency co-treated with Particulate Matter] results in decreased expression of ZKSCAN1 mRNA (PMID 33729688)
- [dan-shen root extract co-treated with Andrographis paniculata extract] inhibits the reaction [[Oxygen deficiency co-treated with Blood Glucose deficiency co-treated with Particulate Matter] results in decreased expression of ZNFX1 mRNA] (PMID 33729688)
- [Oxygen deficiency co-treated with Blood Glucose deficiency co-treated with Particulate Matter] results in decreased expression of ZNFX1 mRNA (PMID 33729688)
- [Oxygen deficiency co-treated with Blood Glucose deficiency co-treated with Particulate Matter] results in increased expression of ZNRF2 mRNA (PMID 33729688)

Effects on cell and tissue processes:
- [Blood Glucose deficiency co-treated with Oxygen deficiency] results in increased activation of protein kinase B activity, in Hippocampus (PMID 29560022)
- HU 308 promotes the reaction [[Blood Glucose deficiency co-treated with Oxygen deficiency] results in increased activation of protein kinase B activity], in Hippocampus (PMID 29560022)
- iodopravadoline inhibits the reaction [peoniflorin promotes the reaction [[Blood Glucose deficiency co-treated with Oxygen deficiency] results in increased activation of protein kinase B activity]], in Hippocampus (PMID 29560022)
- peoniflorin promotes the reaction [[Blood Glucose deficiency co-treated with Oxygen deficiency] results in increased activation of protein kinase B activity], in Hippocampus (PMID 29560022)
- [Oxygen deficiency co-treated with Blood Glucose deficiency] results in increased astrocyte activation, in CA1 Region, Hippocampal (PMID 25727173)
- [Oxygen deficiency co-treated with Blood Glucose deficiency] results in increased astrocyte activation, in CA3 Region, Hippocampal (PMID 25727173)
- Resveratrol inhibits the reaction [[Oxygen deficiency co-treated with Blood Glucose deficiency] results in increased astrocyte activation], in CA1 Region, Hippocampal (PMID 25727173)
- N-(oxo-5,6-dihydrophenanthridin-2-yl)-N,N-dimethylacetamide hydrochloride inhibits the reaction [[Oxygen deficiency co-treated with Blood Glucose deficiency] results in increased ATP metabolic process], in Lung (PMID 25221900)
- N-(oxo-5,6-dihydrophenanthridin-2-yl)-N,N-dimethylacetamide hydrochloride inhibits the reaction [[[Oxygen deficiency co-treated with Blood Glucose deficiency] results in increased ATP metabolic process] which results in decreased abundance of Adenosine Triphosphate], in Lung (PMID 25221900)
- [Oxygen deficiency co-treated with Blood Glucose deficiency] results in increased ATP metabolic process, in Lung (PMID 25221900)
- [Oxygen deficiency co-treated with Blood Glucose deficiency] results in increased cAMP metabolic process, in Hippocampus (PMID 34174262)
- [[Oxygen deficiency co-treated with Blood Glucose deficiency] results in increased cAMP metabolic process] which results in decreased abundance of Cyclic AMP, in Hippocampus (PMID 34174262)
- Prasugrel Hydrochloride inhibits the reaction [[Oxygen deficiency co-treated with Blood Glucose deficiency] results in increased cAMP metabolic process], in Hippocampus (PMID 34174262)
- Prasugrel Hydrochloride inhibits the reaction [[[Oxygen deficiency co-treated with Blood Glucose deficiency] results in increased cAMP metabolic process] which results in decreased abundance of Cyclic AMP], in Hippocampus (PMID 34174262)
- Blood Glucose results in increased cell death, in CA1 Region, Hippocampal (PMID 15246841)
- Blood Glucose results in increased cell death, in CA3 Region, Hippocampal (PMID 15246841)
- Blood Glucose results in increased cell death, in Dentate Gyrus (PMID 15246841)
- 3-nitropropionic acid inhibits the reaction [[Oxygen deficiency co-treated with Blood Glucose deficiency] results in decreased cellular glutamate homeostasis], in Hippocampus (PMID 29045497)
- 3-nitropropionic acid inhibits the reaction [[Oxygen deficiency co-treated with Blood Glucose deficiency] results in decreased cellular glutamate homeostasis], in Frontal Lobe (PMID 29045497)
- Acetylcysteine inhibits the reaction [[Oxygen deficiency co-treated with Blood Glucose deficiency] results in decreased cellular glutamate homeostasis], in Hippocampus (PMID 29045497)
- Acetylcysteine inhibits the reaction [[Oxygen deficiency co-treated with Blood Glucose deficiency] results in decreased cellular glutamate homeostasis], in Frontal Lobe (PMID 29045497)
- Ceftriaxone inhibits the reaction [[Oxygen deficiency co-treated with Blood Glucose deficiency] results in decreased cellular glutamate homeostasis], in Hippocampus (PMID 29045497)
- Ceftriaxone inhibits the reaction [[Oxygen deficiency co-treated with Blood Glucose deficiency] results in decreased cellular glutamate homeostasis], in Frontal Lobe (PMID 29045497)
- [Oxygen deficiency co-treated with Blood Glucose deficiency] results in decreased cellular glutamate homeostasis, in Hippocampus (PMID 29045497)
- [Oxygen deficiency co-treated with Blood Glucose deficiency] results in decreased cellular glutamate homeostasis, in Frontal Lobe (PMID 29045497)
- Blood Glucose results in increased cellular metabolic process, in Mesangial Cells (PMID 33021114)
- crocin inhibits the reaction [Blood Glucose results in increased cellular metabolic process], in Mesangial Cells (PMID 33021114)
- crocin promotes the reaction [Quercetin inhibits the reaction [Blood Glucose results in increased cellular metabolic process]], in Mesangial Cells (PMID 33021114)
- Metformin inhibits the reaction [Blood Glucose results in increased cellular metabolic process], in Mesangial Cells (PMID 33021114)
- Quercetin inhibits the reaction [Blood Glucose results in increased cellular metabolic process], in Mesangial Cells (PMID 33021114)
- Quercetin promotes the reaction [crocin inhibits the reaction [Blood Glucose results in increased cellular metabolic process]], in Mesangial Cells (PMID 33021114)
- bisphenol A diglycidyl ether inhibits the reaction [estradiol 3-benzoate inhibits the reaction [[Oxygen deficiency co-treated with Blood Glucose deficiency] results in decreased creatinine catabolic process]], in Serum (PMID 27363640)
- estradiol 3-benzoate inhibits the reaction [[Oxygen deficiency co-treated with Blood Glucose deficiency] results in decreased creatinine catabolic process], in Serum (PMID 27363640)
- [Oxygen deficiency co-treated with Blood Glucose deficiency] results in decreased creatinine catabolic process, in Serum (PMID 27363640)
- [Oxygen deficiency co-treated with Blood Glucose deficiency] results in decreased creatinine metabolic process, in Serum (PMID 25214260, 27363640)
- [[Oxygen deficiency co-treated with Blood Glucose deficiency] results in decreased creatinine metabolic process] which results in increased abundance of Creatinine, in Serum (PMID 25214260, 27363640)
- RSVA314 inhibits the reaction [[Oxygen deficiency co-treated with Blood Glucose deficiency] results in decreased creatinine metabolic process], in Serum (PMID 25214260)
- RSVA314 inhibits the reaction [[[Oxygen deficiency co-treated with Blood Glucose deficiency] results in decreased creatinine metabolic process] which results in increased abundance of Creatinine], in Serum (PMID 25214260)
- RSVA405 inhibits the reaction [[Oxygen deficiency co-treated with Blood Glucose deficiency] results in decreased creatinine metabolic process], in Serum (PMID 25214260)
- RSVA405 inhibits the reaction [[[Oxygen deficiency co-treated with Blood Glucose deficiency] results in decreased creatinine metabolic process] which results in increased abundance of Creatinine], in Serum (PMID 25214260)
- [necrostatin-1 affects the susceptibility to [Oxygen deficiency co-treated with Blood Glucose deficiency]] which results in decreased DNA catabolic process, endonucleolytic, in Intestinal Mucosa (PMID 29605020)
- necrostatin-1 promotes the reaction [[N-(oxo-5,6-dihydrophenanthridin-2-yl)-N,N-dimethylacetamide hydrochloride affects the susceptibility to [Oxygen deficiency co-treated with Blood Glucose deficiency]] which results in decreased DNA catabolic process, endonucleolytic], in Intestinal Mucosa (PMID 29605020)
- [N-(oxo-5,6-dihydrophenanthridin-2-yl)-N,N-dimethylacetamide hydrochloride affects the susceptibility to [Oxygen deficiency co-treated with Blood Glucose deficiency]] which results in decreased DNA catabolic process, endonucleolytic, in Intestinal Mucosa (PMID 29605020)
- N-(oxo-5,6-dihydrophenanthridin-2-yl)-N,N-dimethylacetamide hydrochloride promotes the reaction [[necrostatin-1 affects the susceptibility to [Oxygen deficiency co-treated with Blood Glucose deficiency]] which results in decreased DNA catabolic process, endonucleolytic], in Intestinal Mucosa (PMID 29605020)
- [chiglitazar results in decreased gluconeogenesis] which affects the abundance of Blood Glucose, in Plasma (PMID 16751799)
- [2,2',4,4'-tetrabromodiphenyl ether results in decreased glucose homeostasis] which results in increased abundance of Blood Glucose, in Serum (PMID 28300557)
- [3,4,5,3',4'-pentachlorobiphenyl results in decreased glucose homeostasis] which results in decreased abundance of Blood Glucose, in Blood (PMID 27509375)
- [acephate results in decreased glucose homeostasis] which results in increased abundance of Blood Glucose, in Blood (PMID 31326399)
- [[Arsenic co-treated with Lead] results in decreased glucose homeostasis] which results in increased abundance of Blood Glucose, in Blood (PMID 22354675)
- [Arsenic Trioxide results in decreased glucose homeostasis] which results in increased abundance of Blood Glucose, in Plasma (PMID 30368975)
